Hydrocarbons, Fluorinated
Homo sapiens, Comparative Toxicogenomics Database, MeSH D006845

Hydrocarbons, Fluorinated results in decreased expression of protein:
- BDNF (PMID 33333158)

Interactions in context:
- [Hydrocarbons, Fluorinated co-treated with Hydrocarbons, Brominated co-treated with Hydrocarbons, Chlorinated] results in decreased expression of AHR mRNA (PMID 33333158)
- [Hydrocarbons, Fluorinated co-treated with Hydrocarbons, Brominated] affects the expression of BDNF protein (PMID 33333158)
- [Hydrocarbons, Fluorinated co-treated with Hydrocarbons, Brominated co-treated with Hydrocarbons, Chlorinated] results in increased expression of DLG4 protein (PMID 33333158)
- [Hydrocarbons, Fluorinated co-treated with Hydrocarbons, Brominated co-treated with Hydrocarbons, Chlorinated] results in increased expression of MKI67 protein (PMID 33333158)
- Hydrocarbons, Fluorinated analog binds to and results in decreased activity of PTGER1 protein (PMID 18287210)
- [Hydrocarbons, Fluorinated co-treated with Hydrocarbons, Brominated co-treated with Hydrocarbons, Chlorinated] results in increased expression of SYP protein (PMID 33333158)

Effects on cell and tissue processes:
- [Hydrocarbons, Fluorinated co-treated with Hydrocarbons, Brominated co-treated with Hydrocarbons, Chlorinated] results in increased cellular metabolic process, in Neural Stem Cells (PMID 33333158)
- [Hydrocarbons, Fluorinated co-treated with Hydrocarbons, Brominated] results in increased cellular metabolic process, in Neural Stem Cells (PMID 33333158)
- [Hydrocarbons, Fluorinated co-treated with Hydrocarbons, Chlorinated] results in increased cellular metabolic process, in Neural Stem Cells (PMID 33333158)
- Hydrocarbons, Fluorinated results in increased cellular metabolic process, in Neural Stem Cells (PMID 33333158)
- [Hydrocarbons, Fluorinated co-treated with Hydrocarbons, Brominated co-treated with Hydrocarbons, Chlorinated] results in increased neuron projection development, in Neural Stem Cells (PMID 33333158)
- [Hydrocarbons, Fluorinated co-treated with Hydrocarbons, Brominated] results in decreased synapse assembly, in Neural Stem Cells (PMID 33333158)
- [Hydrocarbons, Fluorinated co-treated with Hydrocarbons, Chlorinated] results in decreased synapse assembly, in Neural Stem Cells (PMID 33333158)
